trichlorosucrose
Rattus norvegicus, Comparative Toxicogenomics Database, MeSH C026285

Trichlorosucrose results in increased secretion of protein:
- Gast (PMID 19208342)

Effects on cell and tissue processes:
- [trichlorosucrose co-treated with anandamide] affects adult feeding behavior (PMID 31923023)
- [trichlorosucrose co-treated with anandamide] results in increased neuronal signal transduction, in Cerebral Cortex, Dopaminergic Neurons (PMID 31923023)
- [trichlorosucrose co-treated with anandamide] results in increased neuronal signal transduction, in Nucleus Accumbens, Dopaminergic Neurons (PMID 31923023)
- [trichlorosucrose co-treated with anandamide] results in increased neuronal signal transduction, in Central Amygdaloid Nucleus, Dopaminergic Neurons (PMID 31923023)
- trichlorosucrose results in increased neuronal signal transduction, in Cerebral Cortex, Dopaminergic Neurons (PMID 31923023)
- trichlorosucrose results in increased neuronal signal transduction, in Nucleus Accumbens, Dopaminergic Neurons (PMID 31923023)
- trichlorosucrose results in increased neuronal signal transduction, in Central Amygdaloid Nucleus, Dopaminergic Neurons (PMID 31923023)
